Organism: Pseudomonas aeruginosa LESB58
EC: 2.7.2.8
Copies in the complex: 2

Function
Catalyzes the ATP-dependent phosphorylation of N-acetyl-L-glutamate.

Reactions catalysed
N-Acetyl-L-glutamic acid + Adenosine triphosphate => Adenosine diphosphate + N-Acetyl-L-glutamyl 5-phosphate

Enzyme or complex: acetylglutamate kinase (Acetylglutamate kinase, argB, UniProt B7V5L4)